Biosynthesis of Rubellins in Ramularia collo-cygni—Genetic Basis and Pathway Proposition
Biosynthesis of Rubellins in Ramularia collo-cygni—Genetic Basis and Pathway Proposition. Francois Dussart, et al. Int J Mol Sci. 2022 Apr;23(7):3475. PMC8998751, F3

Homology between the rubellin candidate cluster and gene clusters involved in the biosynthesis of known secondary metabolites structurally related to rubellin; (A) The cladofulvin biosynthetic gene cluster in C. fulvum was described by Griffith et al.; (B) The rubellin candidate gene cluster in R. collo-cygni consists of gene clusters organised around the core gene rccG as well as two miniclusters named rccL- and rccD miniclusters organised around rccL and rccD, respectively; (C) The monodictyphenone biosynthetic gene cluster in A. nidulans was identified by Chiang et al. []. Homology was confirmed by reciprocal BLAST using the NCBI database.

Text mining of the figure suggests these Homo sapiens genes: NLRC4, LINC02577, OPTN, PHEX, ROCK1, ROCK2, DPEP1, POLD1, MDP1, POLG, DMPK
